Glycolysis in Cladosporium herbarum (Davidiella tassiana)

Class: Carbohydrate degradation

Sub-pathway: pyruvate from D-glyceraldehyde 3-phosphate
Step 4 of 5: Enolase, gene ENO, UniProt P42040, EC 4.2.1.11
  (2R)-2-phosphoglycerate = phosphoenolpyruvate + H2O [RHEA:10164]
  Cofactors: Mg(2+)
  Location: Cytoplasm
